Pathway: cellulose degradation
Organism: Thermotoga neapolitana

Class: Glycan metabolism

Member: 1,4-beta-D-glucan glucohydrolase, gene bglA, UniProt P0C946, EC 3.2.1.74, 3.2.1.21
  Hydrolysis of (1->4)-linkages in (1->4)-beta-D-glucans, to remove successive glucose units.
  Hydrolysis of terminal, non-reducing beta-D-glucosyl residues with release of beta-D-glucose.
  Evidence for the pathway: by similarity
